Relations of Homo sapiens LRRTM2 in Comparative Toxicogenomics Database, through Pathway Commons

LRRTM2 is affected by 4,4'-sulfonyldiphenol [PMID 30616060, 30951980]; Lactic Acid [PMID 30851411]; all-trans-retinoic acid [PMID 33167477]; benzo[a]pyrene diol epoxide I [PMID 20382639]; cadmium atom [PMID 35301059]; cisplatin [PMID 19561079]; lead(0) [PMID 28903495]; sodium arsenite [PMID 34032870].